MNXR189472: reaction in the MetaNetX namespace

Reaction: AH2 (MNXM1105763) + all-trans-zeta-carotene (MNXM726184) = all-trans-phytofluene (MNXM1364456) + A (MNXM35)
Not balanced or not checked.
Compounds:
- AH2 (MNXM1105763; chebi:17499), H4*, charge 0, SMILES [H][*]([H])([H])[H]
- all-trans-zeta-carotene (MNXM726184; chebi:28068), C40H60, charge 0, SMILES CC(C)=CCC/C(C)=C/CC/C(C)=C/C=C/C(C)=C/C=C/C=C(C)/C=C/C=C(\C)CC/C=C(\C)CCC=C(C)C
- all-trans-phytofluene (MNXM1364456; chebi:28129), C40H62, charge 0, SMILES CC(C)=CCC/C(C)=C/CC/C(C)=C/C=C/C(C)=C/C=C/C=C(\C)CC/C=C(\C)CC/C=C(\C)CCC=C(C)C
- A (MNXM35; chebi:13193), H4*, charge 0, SMILES [H][*]([H])([H])[H]

The same reaction in each source database:
- Rhea 30607: all-trans-phytofluene + A = all-trans-zeta-carotene + AH2
